# Cation/acetate symporter ActP (actP, b4067, UniProt P32705); also called Acetate permease, Acetate transporter ActP

Organism: Escherichia coli K-12 MG1655
Location: Cell inner membrane; Multi-pass membrane protein
General function: Involved in transporter activity
Specific function: Transports acetate. Also able to transport glycolate

## Metabolites
Acetic acid; Glycolic acid; Sodium

## Gene Ontology
Component: cell part; integral to membrane; integral to plasma membrane; intrinsic to membrane; membrane; membrane part
Function: transporter activity
Process: establishment of localization; transmembrane transport; transport

## References
PMID 8265357, PMID 9278503, PMID 15919996, PMID 14563880, PMID 16738553, PMID 16079137